Hierarchy: Glycosylphosphatidylinositol (GPI)-anchored Proteins
KEGG BRITE hierarchy ko00537

Enzymes:
K01077 ALP, phoA, phoB; alkaline phosphatase [EC:3.1.3.1]
K01513 ENPP1_3, CD203; ectonucleotide pyrophosphatase/phosphodiesterase family member 1/3 [EC:3.1.4.1 3.6.1.9]
K08743 ENPP6; ectonucleotide pyrophosphatase/phosphodiesterase family member 6 [EC:3.1.4.-]
K01194 TREH, treA, treF; alpha,alpha-trehalase [EC:3.2.1.28]
K28899 ATH1; alpha,alpha-trehalase [EC:3.2.1.28]
K14208 XPNPEP2; Xaa-Pro aminopeptidase 2 [EC:3.4.11.9]
K19970 NT5E, CD73; 5'-nucleotidase [EC:3.1.3.5]
K01049 ACHE; acetylcholinesterase [EC:3.1.1.7]
K01273 DPEP; membrane dipeptidase [EC:3.4.13.19]
K01296 CPM; carboxypeptidase M [EC:3.4.17.12]
K18246 CA4; carbonic anhydrase 4 [EC:4.2.1.1]
K06716 ART1, CD296; ADP-ribosyltransferase 1 [EC:2.4.2.31]
K19980 ART2, RT6; ADP-ribosyltransferase 2 / NAD+ glycohydrolase [EC:2.4.2.31 3.2.2.5]
K00775 ART3; ADP-ribosyltransferase 3 [EC:2.4.2.31]
K06717 ART4, DO, CD297; ADP-ribosyltransferase 4 [EC:2.4.2.31]
K18152 BST1, CD157; ADP-ribosyl cyclase 2 [EC:3.2.2.6 2.4.99.20]
K08664 PRSS8; prostasin [EC:3.4.21.-]
K01059 LPL; lipoprotein lipase [EC:3.1.1.34]
K01197 hya; hyaluronoglucosaminidase [EC:3.2.1.35]
K19891 GN1_2_3; glucan endo-1,3-beta-glucosidase 1/2/3 [EC:3.2.1.39]
K19892 GN4; glucan endo-1,3-beta-glucosidase 4 [EC:3.2.1.39]
K19893 GN5_6; glucan endo-1,3-beta-glucosidase 5/6 [EC:3.2.1.39]
K01199 EGLC; glucan endo-1,3-beta-D-glucosidase [EC:3.2.1.39]
K08257 E3.2.1.101; mannan endo-1,6-alpha-mannosidase [EC:3.2.1.101]
K06009 YPS1_2; yapsin 1/2 [EC:3.4.23.41]

Receptors:
K06463 FCGR3, CD16; low affinity immunoglobulin gamma Fc receptor III
K06479 CD48, BCM1; CD48 antigen
K13649 FOLR; folate receptor
K25530 IZUMO1R, FOLR4; sperm-egg fusion protein Juno
K03985 PLAUR, CD87; plasminogen activator, urokinase receptor
K19894 SPACA4, SAMP14; sperm acrosome membrane-associated protein 4
K05059 CNTFR; ciliary neurotrophic factor receptor
K06542 CD160; CD160 antigen
K19895 GFRA; GDNF family receptor alpha
K16659 RTN4R, NGR; reticulon-4 receptor
K04391 CD14; monocyte differentiation antigen CD14

Antigens:
K06514 THY1, CD90; Thy-1 cell surface antigen
K04006 DAF, CD55; decay accelerating factor
K06846 LY6D_E_F_G6_H; lymphocyte antigen 6 complex locus protein D/E/F/G6/H
K20001 GPIHBP1; glycosylphosphatidylinositol-anchored high density lipoprotein-binding protein 1
K04008 CD59; CD59 antigen
K06499 CEACAM, CD66; carcinoembryonic antigen-related cell adhesion molecule
K06469 CD24; CD24 antigen
K06488 CD52; CDW52 antigen
K14473 VSG; variant surface glycoprotein
K14479 EP; procyclin
K14143 SAG; major surface antigen
K13838 MSP1; merozoite surface protein 1
K13839 MSP2; merozoite surface protein 2
K06751 MHC1; MHC class I antigen
K19896 MUCII; mucin TcMUCII
K01404 GP63; leishmanolysin [EC:3.4.24.36]

Others:
K05634 PRNP, PrP, CD230; prion protein
K27345 PRND, PrPLP, DPL; prion like protein doppel
K27346 SPRN, SHO; shadow of prion protein
K06491 NCAM, CD56; neural cell adhesion molecule
K06492 CD58, LFA3; CD58 antigen
K03901 F3, CD142; coagulation factor III (tissue factor)
K06759 CNTN1; contactin 1
K06760 CNTN2; contactin 2
K06761 CNTN3_4_5_6; contactin 3/4/5/6
K18274 UMOD; uromodulin
K19897 FAS1; fasciclin 1
K19898 SAG1, AGAL1; alpha-agglutinin
K01365 CTSL; cathepsin L [EC:3.4.22.15]
K08107 GPC1; glypican 1
K08108 GPC2; glypican 2
K08109 GPC3; glypican 3
K08110 GPC4; glypican 4
K08111 GPC5; glypican 5
K08112 GPC6; glypican 6
K02306 DALLY; dally
K19899 GP2; pancreatic secretory granule membrane major glycoprotein GP2
K25029 OTOA; otoancorin
K05462 EFNA; ephrin-A
K25455 TDGF1; teratocarcinoma-derived growth factor 1
K19900 HWP1, RBT1; hyphal wall protein
K22493 ALS; agglutinin-like protein
K22494 K22494; CFEM-containing surface protein
K22832 GAS1; 1,3-beta-glucanosyltransferase GAS1 [EC:2.4.1.-]
K25084 CSAA; contact site A protein
K25085 PSPA; prespore-specific protein A
  lassification taken and modified from Chapter 11 Essentials of Glycobiology and Ikezawa (2002)
